EC 1.11.1.1: NADH peroxidase

Reaction catalysed:
- H2O2 + NADH + H(+) = NAD(+) + 2 H2O
Comments:
- Ferricyanide, quinones, etc., can replace H2O2.
Class: Oxidoreductases (EC 1.-.-.-) > Acting on a peroxide as acceptor (EC 1.11.-.-) > Peroxidases (EC 1.11.1.-)
Rhea reactions: H2O2 + NADH + H(+) = NAD(+) + 2 H2O (RHEA:18509)
Cofactors recorded on its proteins: Fe(3+) (4), FAD (1)

Swiss-Prot proteins (5 in 2 organisms):
- Clostridium acetobutylicum (strain ATCC 824 / DSM 792 / JCM 1419 / IAM 19013 / LMG 5710 / NBRC 13948 / NRRL B-527 / VKM B-1787 / 2291 / W): rbr3A (Q97D82), rbr3B (Q97D83), rbr1 (Q97FZ9), rbr2 (Q97ET8)
- Enterococcus faecalis (strain ATCC 700802 / V583): npr (P37062)
